Adenosylcobalamin biosynthesis in Methanobacterium ivanovii

Class: Cofactor biosynthesis

Sub-pathway: precorrin-2 from uroporphyrinogen III
Step 1 of 1: Uroporphyrinogen-III C-methyltransferase, gene cobA, UniProt P29564, EC 2.1.1.107
  uroporphyrinogen III + 2 S-adenosyl-L-methionine => precorrin-2 + 2 S-adenosyl-L-homocysteine + H(+) [RHEA:32459] PMID:1856165
  uroporphyrinogen III + S-adenosyl-L-methionine => precorrin-1 + S-adenosyl-L-homocysteine + H(+) [RHEA:19089] PMID:1856165
  precorrin-1 + S-adenosyl-L-methionine => precorrin-2 + S-adenosyl-L-homocysteine [RHEA:21972] PMID:1856165
  Regulation: Does not show substrate inhibition at uroporphyrinogen III concentrations of up to 20 uM, in contrast to SUMT from Sinorhizobium (previously believed to be P.denitrificans).
  Function: Catalyzes the two successive C-2 and C-7 methylation reactions involved in the conversion of uroporphyrinogen III to precorrin-2 via the intermediate formation of precorrin-1. It is a step in the biosynthesis of both cobalamin (vitamin B12) and coenzyme F430.
  Evidence for the pathway: curator inference (PMID:1856165)
